A drug

Efficacy:
- Antineoplastic

The drug described above: Mitocromin (USAN)
KEGG drug D05056

Cross-references:
- CAS: 11043-98-4
- PubChem: 47206783
